Protein: IRF1 (interferon regulatory factor 1)
Organism: Homo sapiens
Source: PhosphoSitePlus regulatory sites
Protein type: Transcription factor; Tumor suppressor
UniProt: P10914

Modified sites with a known effect (12):
- K39 ubiquitylation: MIFQIPWkHAAKHGW | domain IRF | function: protein degradation; molecular association, regulation | other binding: DNA (disrupted) | PMID 23134341
- K50 ubiquitylation: KHGWDINkDACLFRS | domain IRF | function: protein degradation; molecular association, regulation | other binding: DNA (disrupted) | PMID 23134341
- K78 acetylation: EPDPKTWkANFRCAM | function: molecular association, regulation; acetylation | process: transcription, induced | other binding: DNA (induced) | note: IRF1 K78 acetylation recruits KAT8 and H4K16 acetylation; binding to the PD-L1 promoter;  condensates in shaping the tumor microenvironment;  induces PD-L1 transcription | PMID 36894639
- K78 ubiquitylation: EPDPKTWkANFRCAM | domain IRF | function: protein degradation; molecular association, regulation | other binding: DNA (disrupted) | PMID 23134341
- K95 ubiquitylation: LPDIEEVkDQSRNKG | domain IRF | function: protein degradation; molecular association, regulation | other binding: DNA (disrupted) | PMID 23134341
- Y109 phosphorylation: GSSAVRVyRMLPPLT | domain IRF | process: transcription, altered | PMID 11483597
- K117 ubiquitylation: RMLPPLTkNQRKERK | function: protein degradation; molecular association, regulation | other binding: DNA (disrupted) | PMID 23134341
- S215 phosphorylation: DLYNFQVsPMPSTSE | function: molecular association, regulation; activity, inhibited | process: transcription, inhibited | protein binding: NFkB-p65 (disrupted) | note: Phosphorylation impairs iNFkB-p65 interaction and PCAF mediated acetylation K310 -suppression of IFN-beta production | PMID 24396068
- S219 phosphorylation: FQVSPMPsTSEATTD | function: molecular association, regulation; activity, inhibited | process: transcription, inhibited | protein binding: NFkB-p65 (disrupted) | note: Phosphorylation impairs iNFkB-p65 interaction and PCAF mediated acetylation K310 -suppression of IFN-beta production | PMID 24396068
- S221 phosphorylation: VSPMPSTsEATTDED | function: molecular association, regulation; activity, inhibited | process: transcription, inhibited | protein binding: NFkB-p65 (disrupted) | note: Phosphorylation impairs iNFkB-p65 interaction and PCAF mediated acetylation K310 -suppression of IFN-beta production | PMID 24396068
- K275 sumoylation: VYGDFSCkEEPEIDS | function: protein stabilization; ubiquitination | process: carcinogenesis, induced; apoptosis, inhibited; transcription, inhibited | note: inhibits ubiquitination | PMID 17942705
- K299 sumoylation: QRVFTDLkNMDATWL | function: protein stabilization; ubiquitination | process: carcinogenesis, induced; apoptosis, inhibited; transcription, inhibited | note: inhibits ubiquitination | PMID 17942705
